ATPAF2 (Homo sapiens): relations recorded in Comparative Toxicogenomics Database
This database curates links between chemicals and genes. Its gene-to-gene pairs are inferred by rule, often only because both genes are linked to the same chemical, so the cited papers may not show a direct effect.

ATPAF2 is affected by CGP 52608 [PMID 28238834]; all-trans-retinoic acid [PMID 15498508]; bisphenol A [PMID 31601247]; doxorubicin [PMID 26873546, 29803840]; hydrogen peroxide [PMID 18951874]; methyl methanesulfonate [PMID 23649840, 26011545]; paracetamol [PMID 25704631, 33387578]; potassium dichromate [PMID 23718831]; sodium arsenite [PMID 34032870]; tamibarotene [PMID 15498508]; theophylline [PMID 18951874]; valproic acid [PMID 23179753, 29154799].
ATPAF2 is in a complex with RORA.